Curated chemical-gene interactions, Comparative Toxicogenomics Database
Organism: Rattus norvegicus

Effects on cell and tissue processes:
- [Hydrochlorothiazide co-treated with the compound] promotes the reaction [Furosemide results in increased renal sodium excretion], in Urinary Tract (PMID 3774022)

Compound: tizolemide (MeSH C023449)
